# Mitemcinal fumarate (USAN)
KEGG drug D05053

Properties:
* Formula: (C40H69NO12)2. C4H4O4
* Exact mass: 1626.9749
* Mol weight: 1628.02

Efficacy:
* Prokinetic, Motilin receptor agonist

Targets:
* MLNR

Pathways of the targets:
* Neuroactive ligand-receptor interaction (hsa04080)

Classification:
* Target-based classification of drugs > G Protein-coupled receptors > Rhodopsin family > Motilin > MLNR

Comment:
* Erythromycin derivative
* Treatment of gastroparesis, Gastroesophageal reflux disease

Cross-references:
* CAS: 154802-96-7
* PubChem: 47206780
* LigandBox: D05053
